One subsystem of plata_orig_xml (BioModels MODEL2408040005), a genome-scale metabolic model of an unnamed organism: 12 reactions and 12 genes.

- Fumarate + H2O ⇌ L_Malate in the mitochondria. fumarate hydratase (EC 4.2.1.2), encoded by PFI1340w.
- L_Malate + Nicotinamide adenine dinucleotide ⇌ H + Nicotinamide adenine dinucleotide reduced + Oxaloacetate in the mitochondria. Malate dehydrogenase  mitochondrial (EC 1.1.1.37), encoded by PFF0895w.
- Acetyl_CoA + H2O + Oxaloacetate → Citrate + Coenzyme_A + H in the mitochondria. citrate (Si)-synthase (EC 2.3.3.1), encoded by PF10_0218.
- Citrate ⇌ cis_Aconitate + H2O in the mitochondria. aconitate hydratase (EC 4.2.1.3), encoded by PF13_0229.
- cis_Aconitate + H2O ⇌ Isocitrate in the mitochondria. aconitate hydratase (EC 4.2.1.3), encoded by PF13_0229.
- Isocitrate + Nicotinamide adenine dinucleotide phosphate ⇌ 2_Oxoglutarate + CO2 + Nicotinamide adenine dinucleotide phosphate reduced in the mitochondria. isocitrate dehydrogenase (NADP+) (EC 1.1.1.42), encoded by PF13_0242.
- 2_Oxoglutarate + Coenzyme_A + Nicotinamide adenine dinucleotide → CO2 + Nicotinamide adenine dinucleotide reduced + Succinyl_CoA in the mitochondria. AKGDH mt (EC 1.2.4.2, 2.3.1.61, 1.8.1.4), encoded by ((PF08_0045) or (PF13_0070)) and (PF13_0121) and ((PF08_0066) or (PFL1550w)).
- ATP + Coenzyme_A + Succinate ⇌ ADP + Phosphate + Succinyl_CoA in the mitochondria. Succinate-CoA ligase (ADP-forming) (EC 6.2.1.5), encoded by PF14_0295.
- Coenzyme_A + GTP + Succinate ⇌ GDP + Phosphate + Succinyl_CoA in the mitochondria. succinate-CoA ligase (GDP-forming) (EC 6.2.1.4), encoded by PF11_0097.
- Citrate ⇌ cis_Aconitate + H2O in the cytoplasm. aconitate hydratase (EC 4.2.1.3), encoded by PF13_0229.
- cis_Aconitate + H2O ⇌ Isocitrate in the cytoplasm. aconitate hydratase (EC 4.2.1.3), encoded by PF13_0229.
- L_Malate + Nicotinamide adenine dinucleotide ⇌ H + Nicotinamide adenine dinucleotide reduced + Oxaloacetate in the cytoplasm. MDHc (EC 1.1.1.37), encoded by PFF0895w.

Genes: PFI1340w, PF14_0295, PF13_0229, PF08_0045, PF13_0070, PF13_0121, PF08_0066, PFL1550w, PF10_0218, PF11_0097, PF13_0242, PFF0895w

Subsystem: Others MitochondrialTCACycle